Data on one enzyme class from the literature (BRENDA) (part 1 of 2)
Reaction: cytosine in single-stranded DNA + H2O = uracil in single-stranded DNA + NH3
Natural substrates and products in Homo sapiens: cytosine in single-stranded DNA + H2O -> uracil in single-stranded DNA + NH3 [Larijani 2007a, Aoufouchi 2008, Miyazaki 2012, Bransteitter 2003, Pasqualucci 2005, Feng 2018]; cytosine in single-stranded DNA + H2O -> uracil in single-stranded DNA + NH3 (the enzyme deaminates DNA at transcribed Ig genes. Expressed immunoglobulin genes undergo alterations in sequence and genomic structure in order to optimize antibody function. A single B cell-specific factor, activation-induced deaminase (AID), initiates these changes by deamination of cytosine to uracil. At the Ig loci of B-cells, AID-initiated damage is processed to produce three distinct outcomes: somatic hypermutation, class switch recombination and gene conversion) [Vallur 2007]; cytosine in single-stranded DNA + H2O -> uracil in single-stranded DNA + NH3 (the enzyme deaminates cytidine residues in the DNA of the variable and the switch regions of the immunoglobulin locus. The resulting uracil induces error-prone DNA synthesis in the case of hypermutation or DNA breaks that activate nonhomologous recombination in the case of class-switch recombination) [Brar 2007]; cytosine in single-stranded DNA + H2O -> uracil in single-stranded DNA + NH3 (activation-induced cytidine deaminase (AID) produces DNA breaks in immunoglobulin genes during antibody diversification. Double-stranded breaks in the switch region mediate class switch recombination, and contribute to gene conversion and somatic hypermutation in the variable regions. Among potential highly transcribed genes in mouse hybridoma cells, the immunoglobulin heavy and light chain genes are important AID targets, with the immunoglobulin mu switch region being preferred compared to other genomic sites) [Lee 2007]; cytosine in single-stranded DNA + H2O -> uracil in single-stranded DNA + NH3 (activation-induced deaminase is the initiator for somatic hypermutation (SHM) and class switch recombination (CSR). The enzyme targets the highly repetitive switch regions of the immunoglobulin heavy chain locus to induce DNA double-strand breaks (DSBs), which can be rejoined, leading to switch of constant regions of antibody. When targeting to variable region exons of IgH and IgL loci, the enzyme predominantly induces point mutations, termed SHM, resulting in increased affinity of antibody for antigen. While somatic hypermutation and class switch recombination (CSR) enhance antibody diversity, activation-induced deaminase initiated double-strand breaks and mutations may predispose B cells to carcinogenesis) [Wang 2013]
Natural substrates and products in Homo sapiens: cytosine in single-stranded DNA + H2O -> uracil in single-stranded DNA + NH3 (AID mediates hypermutation by deaminating single stranded DNA. In vivo, single stranded DNA may arise transiently during transcription) [Dickerson 2003]; cytosine in single-stranded DNA + H2O -> uracil in single-stranded DNA + NH3 (the enzyme initiates antibody diversification processes by deaminating immunoglobulin sequences) [Larijani 2007b]; cytosine in single-stranded DNA + H2O -> uracil in single-stranded DNA + NH3 (the enzyme can act on transcribing DNA. It is required for the maturation of antibodies in higher vertebrates, where it promotes somatic hypermutation) [Sohail 2003]; cytosine in single-stranded DNA + H2O -> uracil in single-stranded DNA + NH3 (the APOBEC3 enzymes are a double-edged sword that can catalyze deamination of cytosine in genomic DNA, which results in potential genomic instability due to the many mutagenic fates of uracil. The enzymes must be able to efficiently deaminate transiently available single-stranded DNA during reverse transcription, replication, or transcription. Specific biochemical characteristics promote deamination in each situation to increase enzyme efficiency through processivity, rapid enzyme cycling between substrates, or oligomerization state) [Adolph 2018]; cytosine in single-stranded DNA + H2O -> uracil in single-stranded DNA + NH3 (the APOBEC3 enzymes are a double-edged sword that can catalyze deamination of cytosine in genomic DNA, which results in potential genomic instability due to the many mutagenic fates of uracil. The enzymes must be able to efficiently deaminate transiently available single-stranded DNA during reverse transcription, replication, or transcription. Specific biochemical characteristics promote deamination in each situation to increase enzyme efficiency through processivity, rapid enzyme cycling between substrates, or oligomerization state in DNA) [Adolph 2018]; cytosine in single-stranded DNA + H2O -> uracil in single-stranded DNA + NH3 (the enzymes must access single-stranded DNA during the dynamic processes of DNA replication or transcription. The ability of an APOBEC3 to cycle between DNA substrates determines whether it is able to efficiently deaminate single-stranded DNA produced by replication and single-stranded DNA bound by replication protein A. APOBEC3 deaminase activity during transcription has a size limitation that inhibits APOBEC3B tetramers) [Adolph 2017]
Natural substrates and products in Homo sapiens: cytosine in single-stranded DNA + H2O -> uracil in single-stranded DNA + NH3 (the enzyme restricts the infectivity of viruses, such as HIV-1, by targeting CCC hotspots scattered through minus DNA strands, reverse-transcribed from genomic RNA) [Kamba 2015]; cytosine in single-stranded DNA + H2O -> uracil in single-stranded DNA + NH3 (conformational equilibrium of the APOBEC3B active site loops, skewed toward being closed, controls enzymatic activity by regulating binding to ssDNA substrates) [Shi 2017]
Substrates and products in Homo sapiens: cytosine in single-stranded DNA + H2O -> uracil in single-stranded DNA + NH3 (activation-induced cytidine deaminase initiates secondary antibody diversification processes by deaminating cytidines on single-stranded DNA. AID preferentially deaminates cytidines preceded by W(A/T)R(A/G) dinucleotides, a sequence specificity that is evolutionarily conserved from bony fish to humans. AID preferentially deaminates bubble substrates of five to seven nucleotides rather than larger bubbles and preferentially binds to bubble-type rather than to single-stranded DNA substrates, suggesting that the natural targets of AID are either transcription bubbles or stem-loop structures. AID displays high affinity for single-stranded DNA. All substrates used in activity assays contain a single cytidine within the bubble and differ in the dinucleotide immediately upstream of the target cytidine constituting either WRC motifs (hot spots) or non-WRC motifs (cold spots)) [Larijani 2007a]; cytosine in single-stranded DNA + H2O -> uracil in single-stranded DNA + NH3 (the enzyme preferentially deaminates cytosine to uracil in single-stranded and not double-stranded DNA the enzyme deaminates DNA at transcribed Ig genes) [Vallur 2007]; cytosine in single-stranded DNA + H2O -> uracil in single-stranded DNA + NH3 (the enzyme deaminates cytidine residues in the DNA of the variable and the switch regions of the immunoglobulin locus. The resulting uracil induces error-prone DNA synthesis in the case of hypermutation or DNA breaks that activate nonhomologous recombination in the case of class-switch recombination. The enzyme deaminates single-stranded but not double-stranded substrates unless it is in a complex with replication protein A (RPA) and the substrate is actively undergoing transcription) [Brar 2007]; cytosine in single-stranded DNA + H2O -> uracil in single-stranded DNA + NH3 (among potential highly transcribed genes in mouse hybridoma cells, the immunoglobulin heavy and light chain genes are important targets, with the immunoglobulin mu switch region being preferred compared to other genomic sites) [Lee 2007]; cytosine in single-stranded DNA + H2O -> uracil in single-stranded DNA + NH3 [Wang 2013, Sohail 2003, Adolph 2018, Adolph 2017, Shi 2017]; cytosine in single-stranded DNA + H2O -> uracil in single-stranded DNA + NH3 (the purified, tetrameric enzyme can deaminate cytidine residues in single-stranded DNA, but not in RNA. It deaminates only single-stranded DNA. Neither cytidine nor CTP (or dCTP) are good substrates for the enzyme in vitro) [Dickerson 2003]
Substrates and products in Homo sapiens: cytosine in single-stranded DNA + H2O -> uracil in single-stranded DNA + NH3 (exclusively catalyses deamination of cytidine in single-stranded DNA. It shows minimal activity on stem-loop structures and preferentially deaminates five-nucleotide bubbles. The optimal target consists of a single-stranded NWRCN motif (W = A or T, R = A or G). WRC preference involves the recognition of a purine in the R position and that the carbonyl or amino side chains of guanosine negatively influence specificity at the W position) [Larijani 2007b]; cytosine in single-stranded DNA + H2O -> uracil in single-stranded DNA + NH3 (no detectable activity on double-stranded DNA. The enzyme catalyzes deoxycytidine to deoxyuridine deamination activity on double-stranded DNA substrates containing a small transcription-like single-stranded DNA bubble. Enzyme activity depends on sequence context) [Bransteitter 2003]; cytosine in single-stranded DNA + H2O -> uracil in single-stranded DNA + NH3 (deamination activity of methylated cytosine is demonstrated APOBEC3B) [Ito 2017]; cytosine in single-stranded DNA + H2O -> uracil in single-stranded DNA + NH3 (high deaminase activities on cytosine and methylated cytosine with relatively high selectivity for methylated cytosine) [Ito 2017]; cytosine in single-stranded DNA + H2O -> uracil in single-stranded DNA + NH3 (relatively low deaminase activity and selectivity for methylated cytosine) [Ito 2017]; cytosine in single-stranded DNA + H2O -> uracil in single-stranded DNA + NH3 (RNA binding is integral to APOBEC3H function. RNA-mediated dimerization alters the interactions of the enzyme with ssDNA and other RNA molecules) [Feng 2018]; 5-methylcytosine in single-stranded DNA + H2O -> ? (the enzyme exhibits low activity toward 5-methylcytosine n single-stranded DNA) [Kamba 2015]; cytosine in single-stranded DNA + H2O -> uracil in single-stranded DNA + NH3 (the enzyme preferentially converts cytidine to uridine at the third position of triplet cytosine (CCC) hotspots. The phosphate backbone is required for C-terminal domain of the enzyme to slide along the DNA strand and to exert the 3'->5' polarity. The higher the salt cncentration, the less prominent is the 3'->5' polarity) [Kamba 2015]
Metals and ions in Homo sapiens: the enzyme requires a tightly bound metal ion for its action [Sohail 2003]; Zinc (coordination of a secondary zinc ion enhances deamination activity up to 160%ing is pinpointed to loop-3 which harbors a catalytically essential and spatially conserved asparagine at its N-terminus) [Marx 2015]
Activators (+) in Homo sapiens: RNA (RNA binding is integral to APOBEC3H function. RNA-mediated dimerization alters the interactions of the enzyme with ssDNA and other RNA molecules) [Feng 2018]
Inhibitors (-) in Homo sapiens: 1,10-phenanthroline [Sohail 2003]; no inbibition by EDTA [Sohail 2003]
KM in Homo sapiens: Km of glutathione S-transferase-AID for the hot-spot transcription bubble substrate HS1bub7 is between 10 and 15 nM. It is not possible to estimate the Km for the cold-spot bubble (i.e., CS1bub7) since the substrate saturation kinetics is not observed. However, as the velocity continues to increase beyond the highest substrate concentration tested, the Km is likely to be severalfold higher for CS1bub7 than for HS1bub7 [Larijani 2007a]
Function in Homo sapiens: malfunction (deficiency in activation-induced deaminase is responsible for a human immunodeficiency) [Vallur 2007]; physiological function (expressed immunoglobulin genes undergo alterations in sequence and genomic structure in order to optimize antibody function. The B cell-specific activation-induced deaminase (AID), initiates these changes by deamination of cytosine to uracil. At the Ig loci of B-cells, AID-initiated damage is processed to produce three distinct outcomes: somatic hypermutation, class switch recombination and gene conversion) [Vallur 2007]; physiological function (activation-induced cytidine deaminase (AID) produces DNA breaks in immunoglobulin genes during antibody diversification. Double-stranded breaks (DSB) in the switch region mediate class switch recombination, and contribute to gene conversion and somatic hypermutation in the variable regions) [Lee 2007]; metabolism (activation-induced deaminase initiated double-strand breaks and mutations may predispose B cells to carcinogenesis) [Wang 2013]; physiological function (AID mediates hypermutation by deaminating single stranded DNA. In vivo, single stranded DNA may arise transiently during transcription) [Dickerson 2003]; physiological function (the enzyme initiates antibody diversification processes by deaminating immunoglobulin sequences) [Larijani 2007b]; physiological function (the enzyme is required for the maturation of antibodies in higher vertebrates, where it promotes somatic hypermutation) [Sohail 2003]; physiological function (APOBEC3A, a is a C>U RNA-editing enzyme that modifies the monocyte/macrophage transcriptome. Transcripts of hundreds of genes undergo sitespecific C>U RNA editing in macrophages during M1 polarization and in monocytes in response to hypoxia and interferons. Amino acid residues of APOBEC3A that are required for its DNA deamination and anti-retrotransposition activities also affect its RNA deamination activity) [Sharma 2015]; physiological function (both heterogeneous nuclear ribonucleoproteins hnRNP K and L exhibit RNA-dependent interactions with AID and are required for antibody class switch recombination. Depletion of hnRNP K reduces somatic hypermutation, and hnRNP K is required for AID-induced DNA breaks) [Hu 2015]; physiological function (APOBEC3G causes site-specific C-to-U editing of mRNAs from over 600 genes. The edited cytidines are often flanked by inverted repeats, but are largely distinct from those deaminated by isoform APOBEC3A. Both the N-terminal and C-terminal doman are required for the NA editing function) [Sharma 2016]
Function in Homo sapiens: metabolism (the APOBEC3 family has many roles, such as restricting endogenous and exogenous retrovirus replication and retrotransposon insertion events and reducing DNA-induced inflammation) [Adolph 2018]; metabolism (APOBEC3B-catalyzed DNA cytosine deamination causes mutations in cancer) [Shi 2015]; malfunction (when aberrantly expressed in lung or breast tissue, APOBEC3H can contribute to cancer mutagenesis) [Feng 2018]; physiological function (the enzyme inhibits replication of retroelements and HIV-1 in CD4+ T cells) [Feng 2018]; metabolism the enzyme generates cytidine to deoxyuridine mutations in single-stranded DNA, and is capable of restricting replication of HIV-1 by generating mutations in viral genome [Maiti 2018]; metabolism (the enzyme can contribute to cancer through deamination of cytosine to form promutagenic uracil in genomic DNA) [Adolph 2017]; physiological function (the enzyme has important roles in innate immunity but is also a major endogenous source of mutations in cancer) [Shi 2017]
Expression in Homo sapiens: up-regulated (the enzyme is expressed in response to antigen activation) [Vallur 2007]; up-regulated (expression is increased by epidermal growth factor, tumor necrosis factor alpha, or sodium butyrate) [Miyazaki 2012]
Localisation in Homo sapiens: cytoplasm (the enzyme predominantly localizes in the cytoplasm and diffuses or is actively transported into the nucleus) [Vallur 2007]; nucleus (the enzyme predominantly localizes in the cytoplasm and diffuses or is actively transported into the nucleus) [Vallur 2007]; cytoplasm (the enzyme undergoes constant nucleocytoplasmic shuttling, with a net balance toward export, thus resulting in a main cytoplasmic localization) [Aoufouchi 2008]; nucleus (the enzyme undergoes constant nucleocytoplasmic shuttling, with a net balance toward export, thus resulting in a main cytoplasmic localization. The enzyme is polyubiquitinated in the nucleus) [Aoufouchi 2008]; cytoplasm [Miyazaki 2012]; cytoplasm (activation-induced deaminase is present in a complex containing the regulatory subunit Ialpha and, possibly, the catalytic subunit of protein kinase A in the cytoplasm of B cells, suggesting that protein kinase A itself may contribute in part to the localization of AID in this compartment) [Pasqualucci 2005]
Source tissue in Homo sapiens: B-lymphocyte (the enzyme is specifically expresssed in germinal center B-cells) [Vallur 2007]; Burkitt lymphoma cell line [Aoufouchi 2008]; Ca9-22 cell [Miyazaki 2012]; HSC-2 cell [Miyazaki 2012]; HSC-3 cell [Miyazaki 2012]; HSC-4 cell [Miyazaki 2012]; B-lymphocyte (germinal center B-cell) [Pasqualucci 2005]; B-lymphocyte [Meyers 2011]; macrophage [Sharma 2015]; marrow cell [Sharma 2015]; CH12F3-2A cell [Hu 2015]; HEK-293T cell [Hu 2015]; mesenchymal glioma stem cell (APOBEC3G is preferentially expressed in mesenchymal gliomas) [Wang 2017]
Post-translational modification in Homo sapiens: phosphoprotein (phosphorylation of S38 is essential for activation-induced deaminase interaction with replication protein A (RPA). The residue S38 is a target for phosphorylation by protein kinase A. Phosphorylation of AID significantly increases its deaminase activity on duplexDNA, although the phosphorylated enzyme still retains its preference for single-stranded substrates) [Vallur 2007]; ubiquitination (the enzyme is polyubiquitinated in the nucleus. Ubiquitin-mediated nuclear degradation of the enzyme is part of a multilayer control that contributes to the regulation of enzyme function during hypermutation and class switch recombination) [Aoufouchi 2008]; phosphoprotein (protein kinase A phosphorylates activation-induced cytidine deaminase and regulates its activity in GC B cells. Phosphorylation targets specifically Thr27 and Ser38) [Pasqualucci 2005]
Variants in Homo sapiens: construction of segment swaps between activation-induced deaminase (AID) and APOBEC3G and determination of their mutational sequence specificity [Carpenter 2010]; C90A (catalytically inactive) [Lee 2007]; E58Q/C87A/C90A (the mutant enzyme does not bind to single-stranded DNA at all, though it retains some binding to RNA) [Dickerson 2003]; C101S (mutant lacks bth DNA and RNA deaminase activity) [Sharma 2015]; E72D (mutant is moderately impaired in a ssDNA deamination assay but capable of RNA deamination) [Sharma 2015]; P134A (about 89% of wild-type RNA deamination activity) [Sharma 2015]; G56N (mutation at the N-terminus end of loop-3 does not bestow deamination activity) [Marx 2015]; H248S/H250S (increase in the concentration of zinc does not increase deamination activity) [Marx 2015]; N244A (abolishes activity) [Marx 2015]; N244D (abolishes activity) [Marx 2015]; N244G (abolishes activity) [Marx 2015]; N244L (abolishes activity) [Marx 2015]; N244Q (about 3% residual activity) [Marx 2015]; P210A (almost abolishes activity) [Marx 2015]; P210G (almost abolishes activity) [Marx 2015]; K352A/K355A/K358A (the product formation of the mutant enzyme can not reach saturation even when the maximum protein concentration is obtained) [Fang 2018]; Y333A (the product formation of the mutant enzyme can not reach saturation even when the maximum protein concentration is obtained) [Fang 2018]
Subunits in Homo sapiens: dimer [Larijani 2007a]; monomer (non-phosphorylated activation-induced deaminase, is catalytically active as a monomer on single stranded DNA in vitro, including single-stranded DNA found in loops similar to those transiently formed in the immunoglobulin switch regions during transcription) [Brar 2007]; tetramer [Dickerson 2003]; dimer (2 * 46000, SDS-PAGE, APOBEC3B predominantly forms tetramers and a small proportion existed as dimers) [Adolph 2017]; tetramer (4 * 46000, SDS-PAGE, APOBEC3B predominantly forms tetramers and a small proportion existed as dimers) [Adolph 2017]
Molecular weight in Homo sapiens: 92000 Da (dimeric enzyme form, APOBEC3B predominantly forms tetramers and a small proportion existed as dimers, gel filtration) [Adolph 2017]; 184000 Da (tetrameric enzyme form, APOBEC3B predominantly forms tetramers and a small proportion existed as dimers, gel filtration) [Adolph 2017]
pH optimum in Homo sapiens: 7.5 (assay at) [Larijani 2007a, Carpenter 2010, Sohail 2003, Bransteitter 2003]; 8 (assay at) [Brar 2007, Larijani 2007b]; 7.6 (assay at) [Dickerson 2003]; 5.5 [Ito 2017]; 6.5 [Ito 2017]
pH range in Homo sapiens: 7.6-9 (wide range of pH) [Dickerson 2003]
Temperature optimum in Homo sapiens: 37 °C (assay at) [Larijani 2007a, Brar 2007, Carpenter 2010, Larijani 2007b]; 30 °C (assay at) [Dickerson 2003]
Temperature range in Homo sapiens: 22-37 °C (the enzyme works with varying efficiencies from room temperature to 37°C) [Dickerson 2003]
Thermal stability in Homo sapiens: 65 °C (30 min, protein is active) [Dickerson 2003]
Stability in Homo sapiens: the enzyme displays a different stability depending on the specific cell compartment in which it is located. In a Burkitts lymphoma cell line the half-life of activation-induced cytidine deaminase is markedly reduced in the nucleus. This destabilization is accompanied by a polyubiquitination that is revealed in the presence of proteasome inhibitors. The same compartment-specific degradation is observed in activated mouse B cells, and also in a nonB cell line [Aoufouchi 2008]
Crystal structure in Homo sapiens: modeling of structure. Residue Arg211 in loop 1 is the gatekeeper coordinating DNA. ssDNA binds to the C-terminal domain in a U-shape, and loop 1 undergoes major conformational changes to open up the active site for DNA binding. Residue D314 defines substrate specificity for thymidine over cytidine at -1 position. An auto-inhibited conformation in the C-terminal domain restricts access and binding of DNA to the active site [Hou 2019]; generation of a panel of free or DNA-bound AID models based on eight recently resolved APOBEC isoform structures. The majority of AID:DNA complexes would be inactive due to substrate binding such that a cytidine is not positioned for deamination. Most AID conformations exhibit fully or partially occluded catalytic pockets [King 2015]; generation of a panel of free or DNA-bound AID models based on eight resolved APOBEC structures. The majority of AID:DNA complexes would be inactive due to substrate binding such that a cytidine is not positioned for deamination. Most AID conformations exhibit fully or partially occluded catalytic pockets [King 2015]; hanging drop vapor diffusion method, APOBEC3B catalytic domain crystal structures including a dCMP-bound form [Shi 2015]; sitting drop vapor-diffusion method, crystal structure of the C-terminal catalytic domain of the enzyme (APOBEC3F) in complex with a 10 nucleotide ssDNA composed of a poly-thymine sequence [Fang 2018]; sitting drop vapor diffusion method at 4°C, crystal structure of the catalytic domain of HIV-1 restriction factor APOBEC3G in complex with ssDNA at 1.86 A resolution [Maiti 2018]; hanging drop vapor diffusion method [Shi 2017]
Cloning in Homo sapiens: expression in Escherichia coli as a glutathione S-transferase fusion protein [Larijani 2007a]; construction of stable transformants (mouse hybridoma cells) expressing human activation-induced cytidine deaminase [Lee 2007]; expression in Escherichia coli. Human activation-induced cytidine deaminase purified from Escherichia coli is active without prior treatment with a ribonuclease and deaminates cytosines in plasmid DNA in vitro [Sohail 2003]; expression HEK 293T cells [Sharma 2016]; expression in Escherichia coli strain C43(DE3)pLysS [Shi 2015]; expression in Escherichia coli [Ito 2017, Fang 2018]; expression in Sf9 cells [Adolph 2017]
Purification in Homo sapiens: activation-induced deaminase(AID)/APOBEC3G hybrid proteins [Carpenter 2010]
Application in Homo sapiens: medicine (APOBEC3G mediated checkpoint activation through checkpoint kinase 2 (Chk2) is one of the critical regulatory mechanisms that underlies the preferential DNA damage checkpoint response and radioresistance of Glioma Initiating Cells. Thus, anti-APOBEC3G therapy may synergize with radiotherapy and other current treatments to overcome the therapeutic resistance of gliomas. APOBEC3G represents a potential molecular target for novel therapeutics that will improve the treatment outcome of glioma patients) [Wang 2017]

Enzyme: EC 3.5.4.38: single-stranded DNA cytosine deaminase.
Class: Hydrolases > Acting on carbon-nitrogen bonds, other than peptide bonds > In cyclic amidines
Synonyms: A3F, activation-induced cytidine deaminase, activation-induced deaminase, AICDA, AID, APOBEC3A, APOBEC3B, APOBEC3C, APOBEC3D, APOBEC3F, APOBEC3G, APOBEC3H, APOBEC3Z1, CDA1, single-stranded (ss)DNA deoxycytidine deaminase, ssDNA cytidine deaminase
Protein in Homo sapiens: AICDA (Q9GZX7) [Larijani 2007a, Vallur 2007, Brar 2007, Carpenter 2010, Lee 2007, Wang 2013, Dickerson 2003, Aoufouchi 2008, Miyazaki 2012, Larijani 2007b, Sohail 2003, Bransteitter 2003, Pasqualucci 2005, Hu 2015]; studied in [Meyers 2011]; APOBEC3B (Q9UH17) [Hou 2019, Shi 2015, Adolph 2017, Shi 2017]; APOBEC3A (P31941) [Sharma 2015, King 2015]; APOBEC3A (P31941), APOBEC3G (Q9HC16) [Marx 2015]; APOBEC3G (Q9HC16) [Sharma 2016, Maiti 2018, Wang 2017, Kamba 2015]; APOBEC3A (P31941), APOBEC3H (Q6NTF7), APOBEC3F (Q8IUX4), APOBEC3D (Q96AK3), APOBEC3G (Q9HC16), APOBEC3C (Q9NRW3), APOBEC3B (Q9UH17) [Adolph 2018, Ito 2017]; APOBEC3H (Q6NTF7) [Feng 2018]; APOBEC3F (Q8IUX4) [Fang 2018]
Names used in Homo sapiens: AID [Larijani 2007a, Vallur 2007, Brar 2007, Carpenter 2010, Lee 2007, Wang 2013, Dickerson 2003, Aoufouchi 2008, Miyazaki 2012, Larijani 2007b, Sohail 2003, Bransteitter 2003, Pasqualucci 2005, Hu 2015, King 2015]; activation-induced deaminase [Vallur 2007, Brar 2007, Lee 2007, Wang 2013, Dickerson 2003, Larijani 2007b, Sohail 2003, Bransteitter 2003, Pasqualucci 2005]; AICDA [Vallur 2007, Hu 2015]; activation-induced cytidine deaminase [Carpenter 2010, Aoufouchi 2008, Miyazaki 2012, Meyers 2011, King 2015]; APOBEC3A [Sharma 2015, King 2015, Adolph 2018, Ito 2017]; APOBEC3G [Marx 2015, Adolph 2018, Ito 2017, Maiti 2018, Wang 2017, Kamba 2015]; APOBEC3B [Adolph 2018, Shi 2015, Ito 2017, Adolph 2017, Shi 2017]; APOBEC3C [Adolph 2018, Ito 2017]; APOBEC3D [Adolph 2018, Ito 2017]; APOBEC3F [Adolph 2018, Ito 2017, Fang 2018]; APOBEC3H [Adolph 2018, Ito 2017, Feng 2018]; single-stranded (ss)DNA deoxycytidine deaminase [Feng 2018]; A3F [Fang 2018]; ssDNA cytidine deaminase [Fang 2018]

References:
[Larijani 2007a] Larijani, M.;Petrov, A.P.; Kolenchenko, O.; Berru, M.; Krylov, S.N.; Martin, A. AID associates with single-stranded DNA with high affinity and a long complex half-life in a sequence-independent manner (2007), Mol. Cell. Biol., 27, 20-30.
[Vallur 2007] Vallur, A.C.; Yabuki, M.; Larson, E.D.; Maizels, N. AID in antibody perfection (2007), Cell. Mol. Life Sci., 64, 555-565.
[Brar 2007] Brar, S.S.; Sacho, E.J.; Tessmer, I.; Croteau, D.L.; Erie, D.A.; Diaz, M. Activation-induced deaminase, AID, is catalytically active as a monomer on single-stranded DNA (2007), DNA Repair, 7, 77-87.
[Carpenter 2010] Carpenter, M.A.; Rajagurubandara, E.; Wijesinghe, P.; Bhagwat, A.S. Determinants of sequence-specificity within human AID and APOBEC3G (2010), DNA Repair, 9, 579-587.
[Lee 2007] Lee, S.A.; Parsa, J.Y.; Martin, A.; Baker, M.D. Activation-induced cytidine deaminase induces DNA break repair events more frequently in the Ig switch region than other sites in the mammalian genome (2007), Eur. J. Immunol., 37, 3529-3539.
[Wang 2013] Wang, J.H. The role of activation-induced deaminase in antibody diversification and genomic instability (2013), Immunol. Res., 55, 287-297.
[Dickerson 2003] Dickerson, S.K.; Market, E.; Besmer, E.; Papavasiliou, F.N. AID mediates hypermutation by deaminating single stranded DNA (2003), J. Exp. Med., 197, 1291-1296.
[Aoufouchi 2008] Aoufouchi, S.; Faili, A.; Zober, C.; D'Orlando, O.; Weller, S.; Weill, J.C.; Reynaud, C.A. Proteasomal degradation restricts the nuclear lifespan of AID (2008), J. Exp. Med., 205, 1357-1368.
[Miyazaki 2012] Miyazaki, Y.; Inoue, H.; Kikuchi, K.; Ochiai, K.; Kusama, K. Activation-induced cytidine deaminase mRNA expression in oral squamous cell carcinoma-derived cell lines is upregulated by inflammatory cytokines (2012), J. Oral Sci., 54, 71-75.
[Larijani 2007b] Larijani, M.; Martin, A. Single-stranded DNA structure and positional context of the target cytidine determine the enzymatic efficiency of AID (2007), Mol. Cell. Biol., 27, 8038-8048.
[Sohail 2003] Sohail, A.; Klapacz, J.; Samaranayake, M.; Ullah, A.; Bhagwat, A.S. Human activation-induced cytidine deaminase causes transcription-dependent, strand-biased C to U deaminations (2003), Nucleic Acids Res., 31, 2990-2994.
[Bransteitter 2003] Bransteitter, R.; Pham, P.; Scharff, M.D.; Goodman, M.F. Activation-induced cytidine deaminase deaminates deoxycytidine on single-stranded DNA but requires the action of RNase (2003), Proc. Natl. Acad. Sci. USA, 100, 4102-4107.
[Pasqualucci 2005] Pasqualucci, L.; Kitaura, Y.; Gu, H.; Dalla-Favera, R. PKA-mediated phosphorylation regulates the function of activation-induced deaminase (AID) in B cells (2005), Proc. Natl. Acad. Sci. USA, 103, 395-400.
[Meyers 2011] Meyers, G.; Ng, Y.S.; Bannock, J.M.; Lavoie, A.; Walter, J.E.; Notarangelo, L.D.; Kilic, S.S.; Aksu, G.; Debre, M.; Rieux-Laucat, F.; Conley, M.E.; Cunningham-Rundles, C.; Durandy, A.; Meffre, E. Activation-induced cytidine deaminase (AID) is required for B-cell tolerance in humans (2011), Proc. Natl. Acad. Sci. USA, 108, 11554-11559.
[Hou 2019] Hou, S.; Silvas, T.V.; Leidner, F.; Nalivaika, E.A.; Matsuo, H.; Kurt Yilmaz, N.; Schiffer, C.A. Structural analysis of the active site and DNA binding of human cytidine deaminase APOBEC3B (2019), J. Chem. Theory Comput., 15, 637-647 .
[Sharma 2015] Sharma, S.; Patnaik, S.K.; Taggart, R.T.; Kannisto, E.D.; Enriquez, S.M.; Gollnick, P.; Baysal, B.E. APOBEC3A cytidine deaminase induces RNA editing in monocytes and macrophages (2015), Nat. Commun., 6, 6881 .
[Hu 2015] Hu, W.; Begum, N.A.; Mondal, S.; Stanlie, A.; Honjo, T. Identification of DNA cleavage- and recombination-specific hnRNP cofactors for activation-induced cytidine deaminase (2015), Proc. Natl. Acad. Sci. USA, 112, 5791-5796 .
[Marx 2015] Marx, A.; Galilee, M.; Alian, A. Zinc enhancement of cytidine deaminase activity highlights a potential allosteric role of loop-3 in regulating APOBEC3 enzymes (2015), Sci. Rep., 5, 18191 .
[Sharma 2016] Sharma, S.; Patnaik, S.K.; Taggart, R.T.; Baysal, B.E. The double-domain cytidine deaminase APOBEC3G is a cellular site-specific RNA editing enzyme (2016), Sci. Rep., 6, 39100 .
[King 2015] King, J.J.; Manuel, C.A.; Barrett, C.V.; Raber, S.; Lucas, H.; Sutter, P.; Larijani, M. Catalytic pocket inaccessibility of activation-induced cytidine deaminase is a safeguard against excessive mutagenic activity (2015), Structure, 23, 615-627 .
[Adolph 2018] Adolph, M.B.; Love, R.P.; Chelico, L. Biochemical basis of APOBEC3 deoxycytidine deaminase activity on diverse DNA substrates (2018), ACS Infect. Dis., 4, 224-238 .
[Shi 2015] Shi, K.; Carpenter, M.A.; Kurahashi, K.; Harris, R.S.; Aihara, H. Crystal structure of the DNA deaminase APOBEC3B catalytic domain (2015), J. Biol. Chem., 290, 28120-28130 .
[Ito 2017] Ito, F.; Fu, Y.; Kao, S.A.; Yang, H.; Chen, X.S. Family-wide comparative analysis of cytidine and methylcytidine deamination by eleven human APOBEC proteins (2017), J. Mol. Biol., 429, 1787-1799 .
[Feng 2018] Feng, Y.; Wong, L.; Morse, M.; Rouzina, I.; Williams, M.C.; Chelico, L. RNA-mediated dimerization of the human deoxycytidine deaminase APOBEC3H influences enzyme activity and interaction with nucleic acids (2018), J. Mol. Biol., 430, 4891-4907 .
[Fang 2018] Fang, Y.; Xiao, X.; Li, S.X.; Wolfe, A.; Chen, X.S. Molecular interactions of a DNA modifying enzyme APOBEC3F catalytic domain with a single-stranded DNA (2018), J. Mol. Biol., 430, 87-101 .
[Maiti 2018] Maiti, A.; Myint, W.; Kanai, T.; Delviks-Frankenberry, K.; Sierra Rodriguez, C.; Pathak, V.K.; Schiffer, C.A.; Matsuo, H. Crystal structure of the catalytic domain of HIV-1 restriction factor APOBEC3G in complex with sDNA (2018), Nat. Commun., 9, 2460 .
[Adolph 2017] Adolph, M.B.; Love, R.P.; Feng, Y.; Chelico, L. Enzyme cycling contributes to efficient induction of genome mutagenesis by the cytidine deaminase APOBEC3B (2017), Nucleic Acids Res., 45, 11925-11940 .
[Wang 2017] Wang, Y.; Wu, S.; Zheng, S.; Wang, S.; Wali, A.; Ezhilarasan, R.; Sulman, E.P.; Koul, D.; Alfred Yung, W.K. APOBEC3G acts as a therapeutic target in mesenchymal gliomas by sensitizing cells to radiation-induced cell death (2017), Oncotarget, 8, 54285-54296 .
[Kamba 2015] Kamba, K.; Nagata, T.; Katahira, M. Catalytic analysis of APOBEC3G involving real-time NMR spectroscopy reveals nucleic acid determinants for deamination (2015), PLoS ONE, 10, e0124142 .
[Shi 2017] Shi, K.; Demir, O.e.; Carpenter, M.A.; Wagner, J.; Kurahashi, K.; Harris, R.S.; Amaro, R.E.; Aihara, H. Conformational switch regulates the DNA cytosine deaminase activity of human APOBEC3B (2017), Sci. Rep., 7, 17415 .